MNXR193480: reaction in the MetaNetX namespace

Reaction: dTDP-beta-L-rhamnose (MNXM1106112) + N-acetyl-alpha-D-glucosaminyl-di-trans,octa-cis-undecaprenyl diphosphate (MNXM1363754) = beta-L-Rha-(1->4)-alpha-D-GlcNAc-PP-Und (MNXM1132840) + dTDP (MNXM152) + H(+) (MNXM1)
Mass and charge balanced.
Compounds:
- dTDP-beta-L-rhamnose (MNXM1106112; chebi:57510), C16H24N2O15P2, charge -2, SMILES CC1=CN([C@H]2C[C@H](O)[C@@H](COP(=O)([O-])OP(=O)([O-])O[C@H]3O[C@@H](C)[C@H](O)[C@@H](O)[C@H]3O)O2)C(=O)NC1=O
- N-acetyl-alpha-D-glucosaminyl-di-trans,octa-cis-undecaprenyl diphosphate (MNXM1363754; chebi:62959), C63H103NO12P2, charge -2, SMILES CC(=O)N[C@H]1[C@@H](OP(=O)([O-])OP(=O)([O-])OC/C=C(/C)CC/C=C(/C)CC/C=C(/C)CC/C=C(/C)CC/C=C(/C)CC/C=C(/C)CC/C=C(/C)CC/C=C(/C)CC/C=C(\C)CC/C=C(\C)CCC=C(C)C)O[C@H](CO)[C@@H](O)[C@@H]1O
- beta-L-Rha-(1->4)-alpha-D-GlcNAc-PP-Und (MNXM1132840; metacycM:CPD-24288), C69H113NO16P2, charge -2, SMILES CC(=O)N[C@H]1[C@@H](OP(=O)([O-])OP(=O)([O-])OC/C=C(/C)CC/C=C(/C)CC/C=C(/C)CC/C=C(/C)CC/C=C(/C)CC/C=C(/C)CC/C=C(/C)CC/C=C(/C)CC/C=C(\C)CC/C=C(\C)CCC=C(C)C)O[C@H](CO)[C@@H](O[C@H]2O[C@@H](C)[C@H](O)[C@@H](O)[C@H]2O)[C@@H]1O
- dTDP (MNXM152; chebi:58369), C10H13N2O11P2, charge -3, SMILES CC1=CN([C@H]2C[C@H](O)[C@@H](COP(=O)([O-])OP(=O)([O-])[O-])O2)C(=O)NC1=O
- H(+) (MNXM1; mnx:PROTON), H, charge 1, SMILES [H+]
EC numbers: 2.4.1

The same reaction in each source database:
- MetaCyc RXN-21869: dTDP-beta-L-rhamnose + alpha-D-GlcNAc-PP-Und => beta-L-Rha-(1->4)-alpha-D-GlcNAc-PP-Und + dTDP + H+
